Reaction: sucrose:(acceptor) 3-oxidoreductase
KEGG reaction R00808

Equation
Sucrose + Acceptor <=> 3-Ketosucrose + Reduced acceptor

Compounds
Acceptor (C00028)
Reduced acceptor (C00030)
Sucrose (C00089, C12H22O11)
3-Ketosucrose (C05731, C12H20O11)

Substrate-product pairs
Sucrose / 3-Ketosucrose (RC00182)

Enzymes
glucoside 3-dehydrogenase (acceptor) (EC 1.1.99.13)

Cross-references
RHEA: 16592
